Reaction: (9E)-tetradecenoic acid (MNXM1364443) + cholesterol (MNXM726122) = CE(14:1(9Z)) (MNXM45903) + H2O (WATER)
Mass and charge balanced.

The same reaction in each source database:
- BiGG: H+ + Chsterol c + Tetradecenoate (n-C14:1) = H2O H2O + Cholest-5-En-3B-Yl (9Z-Tetradecenoate)

Names: Steryl-Ester Acylhydrolase

Source identifiers: BiGG HMR_3687
MetaNetX MNXR158769
